Organism: Homo sapiens
Source: TRRUST v2
Content: regulatory links found by sentence-based text mining and checked by hand

Activated targets (3):
- ESR1 (estrogen receptor 1): PMID 15882996
- HSPA5 (heat shock protein family A (Hsp70) member 5): PMID 14718536, 20170659, 12713871
- NPPB (natriuretic peptide B): PMID 20170659

Repressed targets (1):
- ERP29 (endoplasmic reticulum protein 29): PMID 19265690

Targets, direction not stated (15):
- HSPA1A (heat shock protein family A (Hsp70) member 1A): PMID 17404501
- PRNP (prion protein (Kanno blood group)): PMID 23737521
- CXCL8 (C-X-C motif chemokine ligand 8): PMID 16931790
- CCL2 (C-C motif chemokine ligand 2): PMID 16931790
- EDEM2 (ER degradation enhancing alpha-mannosidase like protein 2): PMID 15579471
- SOD2 (superoxide dismutase 2): PMID 17192397
- PTGER4 (prostaglandin E receptor 4): PMID 23300802
- NOS2 (nitric oxide synthase 2): PMID 20637858
- ERN1 (endoplasmic reticulum to nucleus signaling 1): PMID 20513357
- VEGFA (vascular endothelial growth factor A): PMID 20824063
- IL6 (interleukin 6): PMID 16931790
- ZHX2 (zinc fingers and homeoboxes 2): PMID 22078940
- DDIT3 (DNA damage inducible transcript 3): PMID 17455323
- GAD1 (glutamate decarboxylase 1): PMID 18335162
- WFS1 (wolframin ER transmembrane glycoprotein): PMID 16539657

Transcription factor: XBP1 (X-box binding protein 1)
